Oxidative phosphorylation in Ornithorhynchus anatinus (Duckbill platypus)

Class: Energy metabolism

Member: Cytochrome c oxidase subunit 1, gene MT-CO1, UniProt Q36452, EC 7.1.1.9
  4 Fe(II)-[cytochrome c] + O2 + 8 H(+)(in) => 4 Fe(III)-[cytochrome c] + 2 H2O + 4 H(+)(out) [RHEA:11436]
  Cofactors: heme, Cu cation
  Location: Mitochondrion inner membrane; Multi-pass membrane protein
  Function: Component of the cytochrome c oxidase, the last enzyme in the mitochondrial electron transport chain which drives oxidative phosphorylation. The respiratory chain contains 3 multisubunit complexes succinate dehydrogenase (complex II, CII), ubiquinol-cytochrome c oxidoreductase (cytochrome b-c1 complex, complex III, CIII) and cytochrome c oxidase (complex IV, CIV), that cooperate to transfer electrons derived from NADH and succinate to molecular oxygen, creating an electrochemical gradient over the inner membrane that drives transmembrane transport and the ATP synthase. Cytochrome c oxidase is the component of the respiratory chain that catalyzes the reduction of oxygen to water. Electrons originating from reduced cytochrome c in the intermembrane space (IMS) are transferred via the dinuclear copper A center (CU(A)) of subunit 2 and heme A of subunit 1 to the active site in subunit 1, a binuclear center (BNC) formed by heme A3 and copper B (CU(B)). The BNC reduces molecular oxygen to 2 water molecules using 4 electrons from cytochrome c in the IMS and 4 protons from the mitochondrial matrix.
  Evidence for the pathway: by similarity
